Bche (MGI:MGI:894278)
GO-CAM causal activity model. Organism: Mus musculus.

Other statements:
- Bche (located in endoplasmic reticulum) [direct assay: PMID 8651510]
- Bche (located in nuclear envelope lumen) [direct assay: PMID 8651510]